UQCRQ (ubiquinol-cytochrome c reductase, complex III subunit VII, 9.5kDa)
Signalling relations curated in SPIKE. Organism: Homo sapiens.

Interacts with: MAGEA4 (Y2H) [PMID 16189514]; MAGED4 (Y2H) [PMID 16189514]; GCOM1 (Y2H) [PMID 16169070]; POLR2M (IP) [PMID 16169070]; ERCC8 (IP) [PMID 16169070]